Organism: Saccharomyces cerevisiae S288C
Location: Membrane; Multi-pass membrane protein
General function: Involved in transmembrane transporter activity
Specific function: Probable glucose transporter

## Metabolites
D-Glucose; D-Fructose; hydron; D-Mannose

## Gene Ontology
Component: intrinsic to membrane; integral to membrane; cell part; membrane; membrane part
Function: transporter activity; transmembrane transporter activity; substrate-specific transmembrane transporter activity
Process: transmembrane transport; establishment of localization; transport

## References
PMID 9169868, PMID 17322287, PMID 16847258

Protein: Hexose transporter HXT13 (HXT13, YEL069C, UniProt P39924)